SynGO synapse annotation of Grik3
GO-CAM causal activity model. Organism: Mus musculus.
Rationale: Figure 1c. In situ hybridization in mouse brain shows GluK3 mRNA was moderately expressed in the cerebral cortex, hippocampus and cerebellum. GluK3 mRNA was detected in granule cells in the dentate gyrus, interneurons in the hippocampal Ammon's horn, and interneurons in the cerebellum (Fig. 1h,m and r). Figure 2. western blot (WB) characterization of the anti-GluK3 antibody in hippocampal lysate of wild type and GluK3-knockout mice. Figure 4, 5. GluK3 was detected by western blot in PSD biochemical fractions from mouse hippocampus and cerebellum. Quantitative analysis of these observations show strong enrichment in PSD as compared to the P2 fraction (fig. 6). Based on the known transmembrane topology of the protein, the "integral component of ... membrane" term was chosen.. Experimental description: "C57BL/6N mice were purchased from Charles River Laboratories Japan (Yokohama, Japan)" KAR-knockout mice "GluK2, GluK3, GluK4, and GluK5-knockout (KO) mice were generated using ES cell line RENKA derived from C57BL/6N (PMID:17298852). Detailed characterization of GluK2-KO, GluK3-KO, and GluK5-KO mice was described in Figure S1. Production of GluK4-KO mice was previously reported (PMID:19726645)." antibodies "We produced anti-GluK1 antibody in the guinea pig against C-terminal 36 amino acid (aa) residues of mouse anti-GluK1 (898-934, NM_146072) and anti-GluK3 antibody in the rabbit against C-terminal 17 aa residues of mouse GluK3 (903-919, NM_001081097). We also used rabbit polyclonal antibodies to anti-GluK2 (Synaptic Systems, Goettingen, Germany), anti-GluK4 (PMID:19726645), and anti-GluK5 (Millipore Corporation, Bedford, MA, USA), which were raised against the C-terminal 55 aa residues of rat GluK2 (844-908, NM_019309), C-terminal 91 aa of mouse GluK4 (866-896, NM_175481) and C-terminal 21 aa of rat GluK5 (960-979, NM_031508)."
Gene products: Grik3

Annotated activities:
1. activity of Grik3 [cell fractionation, immunodetection assay, qualitative western immunoblotting: PMID 26448475]
   occurs in: postsynaptic density membrane (part of glutamatergic synapse (part of hippocampal formation)) [PMID 26448475]